1-deoxy-D-xylulose 5-phosphate biosynthesis in Mannheimia succiniciproducens (strain KCTC 0769BP / MBEL55E)

Class: Metabolic intermediate biosynthesis

Sub-pathway: 1-deoxy-D-xylulose 5-phosphate from D-glyceraldehyde 3-phosphate and pyruvate
Step 1 of 1: 1-deoxy-D-xylulose-5-phosphate synthase, gene dxs (MS1059), UniProt Q65TP4, EC 2.2.1.7
  D-glyceraldehyde 3-phosphate + pyruvate + H(+) = 1-deoxy-D-xylulose 5-phosphate + CO2 [RHEA:12605]
  Cofactors: Mg(2+), thiamine diphosphate
  Function: Catalyzes the acyloin condensation reaction between C atoms 2 and 3 of pyruvate and glyceraldehyde 3-phosphate to yield 1-deoxy-D-xylulose-5-phosphate (DXP).
  Evidence for the pathway: by sequence model
